rbck1 (ZFIN:ZDB-GENE-040704-3)
Organism: Danio rerio
Type: Gene Ontology causal activity model

Annotated activities:
- rbck1 acts causally upstream of or within embryonic cranial skeleton morphogenesis [PMID 20956555]